Compound: beta-D-Ribopyranose
KEGG compound C08353
Also called: Ribose

Properties
- Formula: C5H10O5
- Exact mass: 150.0528
- Mol weight: 150.13

Reactions
- beta-D-Ribopyranose <=> beta-D-Ribofuranose (R08247, EC 5.4.99.62)

Cross-references
- CAS: 7296-60-8
- PubChem: 10550
- ChEBI: 27476
- PDB-CCD: RIP[PDBj]
- J-GLOBAL: J60.867J
